Cebpb: innate immunity interactions
Curated in InnateDB. Organism: Mus musculus.

- Cebpb physically associates with Serpinb2 promoter (physical association; Serpinb2 DNA). electrophoretic mobility supershift assay, macrophage, ascites, PMID 23472114
- Cebpb physically associates with Tnfaip3 promoter (physical association; Tnfaip3 DNA). chromatin immunoprecipitation assay, macrophage, ascites, PMID 24023826